Text mining of the figure suggests these Homo sapiens genes: TLR4, IL1B, TNF, TSLP, TH

Caption: Initial stages of the sensitization in contact dermatites. 1) The nickel (Ni2+), cobalt (Co2+) and palladium (Pd) ions, or fragments of hyaluronic acid (HA) generated by some contact allergens, can directly trigger TLR4 and the NFκB pathway, culminating in the production of pro-inflammatory cytokines and chemokines. 2) The extracellular ATP acts as a danger signal (DAMP); upon binding with the P2X7 perigenetic receptor, it triggers the inflammasome through NLR3 and caspase-1, promoting the maturation of IL-1β and IL-18. 3) The production of cytokines and chemokines, by the keratinocytes, and the activation through TLR4 in DCs favors their maturation and migration, which is optimized with the presence of neutrophils and mast cells. 4) In dLNs, the DCs present the antigen for the induction of antigen-specific T effector cells, which can generate Th or T CD8+ cells which secrete IFN-γ (Tc1). 5) The regulation of Tregs in the sensitization stage, acting in the antigenic presentation and/or in the generation of effector T cells
Paper: Innate immunity and effector and regulatory mechanisms involved in allergic contact dermatitis. Marilene Chaves Silvestre, et al. An Bras Dermatol. 2018 Mar-Apr;93(2):242-250. PMC5916398, Figure 1
Pathway figure: Initial stages of the sensitization in contact dermatites
